MNXR190762: Cob(1)alamin transport via ABC system

Reaction: Cbl (MNXM1104756) [side 1] + H(+) (MNXM1) [side 1] + ADP (MNXM40333) [side 1] + phosphate (MNXM9) [side 1] = Cbl (MNXM1104756) [side 2] + ATP (MNXM3) [side 1] + H2O (WATER) [side 1]
Mass and charge balanced. Transport between compartments.
Compounds:
- Cbl (MNXM1104756; seedM:cpd00635), C62H87CoN13O14P, charge -2, SMILES CC1=C(C)C=C2C(=C1)N1C=[N+]2[C@H]2O[C@H](CO)[C@@H](OP(=O)([O-])O[C@H](C)CNC(=O)CC[C@@]3(C)C4=C(C)C5=[N+]6C(=CC7=C(CCC(N)=O)[C@](C)(CC(N)=O)C8=C(C)C9=[N+]%10[C@@](C)([C@@H]([C@@H]3CC(N)=O)N4[Co-4]16%10N78)[C@@](C)(CC(N)=O)[C@@H]9CCC(N)=O)C(C)(C)[C@@H]5CCC(N)=O)[C@H]2O
- H(+) (MNXM1; mnx:PROTON), H, charge 1, SMILES [H+]
- ADP (MNXM40333; chebi:456216), C10H12N5O10P2, charge -3, SMILES NC1=NC=NC2=C1N=CN2[C@@H]1O[C@H](COP(=O)([O-])OP(=O)([O-])[O-])[C@@H](O)[C@H]1O
- phosphate (MNXM9; chebi:43474), HO4P, charge -2, SMILES [H]OP(=O)([O-])[O-]
- ATP (MNXM3; chebi:30616), C10H12N5O13P3, charge -4, SMILES NC1=NC=NC2=C1N=CN2[C@@H]1O[C@H](COP(=O)([O-])OP(=O)([O-])OP(=O)([O-])[O-])[C@@H](O)[C@H]1O
- H2O (WATER; mnx:WATER), H2O, charge 0, SMILES [H]O[H]
EC numbers: 3.6.3.33 (Transferred entry: 7.6.2.8); 7.6.2.8 (ABC-type vitamin B12 transporter)

The same reaction in each source database:
- BiGG CBL1abc (Cob(1)alamin transport via ABC system): ADP C10H12N5O10P2 [cytosol] + Cob(I)alamin [cytosol] + H+ [cytosol] + Phosphate [cytosol] = ATP C10H12N5O13P3 [cytosol] + H2O H2O [cytosol] + Cob(I)alamin [extracellular]
- BiGG CBL1abcpp (Cob(1)alamin transport via ABC system (periplasm)): ADP C10H12N5O10P2 [cytosol] + Cob(I)alamin [cytosol] + H+ [cytosol] + Phosphate [cytosol] = ATP C10H12N5O13P3 [cytosol] + H2O H2O [cytosol] + Cob(I)alamin [periplasm]
- MetaCyc ABC-5-RXN: ATP [inside] + cob(I)alamin [outside] + H2O [inside] => ADP [inside] + phosphate [inside] + cob(I)alamin [inside] + H+ [inside]
- ModelSEED rxn08192 (ABC-5-RXN.cp; ATP phosphohydrolase (vitamin B12-importing); Cob(1)alamin transport via ABC system; vitamin B12-transporting ATPase): H2O [inside] + ATP [inside] + Cbl [outside] = ADP [inside] + Phosphate [inside] + H+ [inside] + Cbl [inside]
- ModelSEED rxn10147 (ATP phosphohydrolase (vitamin B12-importing); 3.6.3.33-RXN.ce.metaexp.COB-I-ALAMIN_COB-I-ALAMIN; ABC-5-RXN.cp; Cob(1)alamin transport via ABC system; vitamin B12-transporting ATPase): H2O [inside] + ATP [inside] + Cbl [outside] = ADP [inside] + Phosphate [inside] + H+ [inside] + Cbl [inside]
